ASB4
Organism: Homo sapiens
Identifier: Q9Y574
Protein name: Ankyrin repeat and SOCS box protein 4

Regulation collected from pathway and interaction resources:
FOXP3 (Forkhead box protein P3) regulates transcription of ASB4 [HTRIdb; PMID 20554955]
Binding partners, no direction known: HIF1AN [HINT, HPRD; PMID 17636018, 33961781]

Intercellular roles and location: intracellular